Thiele2013 - Duodenum glandular cells (BioModels MODEL1310110012)

Thiele2013 - Duodenum glandular cells

The model of duodenum glandular cells metabolism is derived from the community-driven global reconstruction of human metabolism (version 2.02, MODEL1109130000 ).

This model is described in the article:

Thiele I, et al .
Nature Biotechnology

Abstract:

Multiple models of human metabolism have been reconstructed, but each represents only a subset of our knowledge. Here we describe Recon 2, a community-driven, consensus 'metabolic reconstruction', which is the most comprehensive representation of human metabolism that is applicable to computational modeling. Compared with its predecessors, the reconstruction has improved topological and functional features, including ~2x more reactions and ~1.7x more unique metabolites. Using Recon 2 we predicted changes in metabolite biomarkers for 49 inborn errors of metabolism with 77% accuracy when compared to experimental data. Mapping metabolomic data and drug information onto Recon 2 demonstrates its potential for integrating and analyzing diverse data types. Using protein expression data, we automatically generated a compendium of 65 cell type-specific models, providing a basis for manual curation or investigation of cell-specific metabolic properties. Recon 2 will facilitate many future biomedical studies and is freely available at http://humanmetabolism.org/.

To the extent possible under law, all copyright and related or neighbouring rights to this encoded model have been dedicated to the public domain worldwide. Please refer to CC0 Public Domain Dedication for more information.
Publication: A community-driven global reconstruction of human metabolism. | Thiele I, Swainston N, Fleming RM, Hoppe A, Sahoo S, Aurich MK, Haraldsdottir H, Mo ML, Rolfsson O, Stobbe MD, Thorleifsson SG, Agren R, Bölling C, Bordel S, Chavali AK, Dobson P, Dunn WB, Endler L, Hala D, Hucka M, Hull D, Jameson D, Jamshidi N, Jonsson JJ, Juty N, Keating SM, Nookaew I, Le Novère N, Malys N, Mazein A, Papin JA, Price ND, Selkov E Sr, Sigurdsson MI, Simeonidis E, Sonnenschein N, Smallbone K, Sorokin A, van Beek JH, Weichart D, Goryanin I, Nielsen J, Westerhoff HV, Kell DB, Mendes P, Palsson BØ | Nature biotechnology , 5/ 2013 , Volume 31 , pages: 419-425 , PubMed ID: 23455439 | Center for Systems Biology, University of Iceland, Reykjavik, Iceland. [e-mail removed] | Multiple models of human metabolism have been reconstructed, but each represents only a subset of our knowledge. Here we describe Recon 2, a community-driven, consensus 'metabolic reconstruction', which is the most comprehensive representation of human metabolism that is applicable to computational modeling. Compared with its predecessors, the reconstruction has improved topological and functional features, including ∼2× more reactions and ∼1.7× more unique metabolites. Using Recon 2 we predicted changes in metabolite biomarkers for 49 inborn errors of metabolism with 77% accuracy when compared to experimental data. Mapping metabolomic data and drug information onto Recon 2 demonstrates its potential for integrating and analyzing diverse data types. Using protein expression data, we automatically generated a compendium of 65 cell type-specific models, providing a basis for manual curation or investigation of cell-specific metabolic properties. Recon 2 will facilitate many future biomedical studies and is freely available at http://humanmetabolism.org/.

Format: SBML (L2V4)

Annotations: isDerivedFrom; BioModels Database MODEL1109130000; is; BioModels Database MODEL1310110012; isDescribedBy; PubMed 23455439; occursIn; Taxonomy Homo sapiens; Brenda Tissue Ontology duodenum; isVersionOf